Left side:
- a sphingomyelin [sphingomyelin d18:1] (inside): CHEBI:17636; formula C24H48N2O6PR, charge 0; SMILES *C(=O)N[C@@H](COP(=O)([O-])OCC[N+](C)(C)C)[C@H](O)/C=C/CCCCCCCCCCCCC
- ATP [ATP(4−)]: CHEBI:30616; formula C10H12N5O13P3, charge -4; SMILES Nc1ncnc2c1ncn2[C@@H]1O[C@H](COP(=O)([O-])OP(=O)([O-])OP(=O)([O-])[O-])[C@@H](O)[C@H]1O
- H2O [water]: CHEBI:15377; formula H2O, charge 0; SMILES O
Right side:
- a sphingomyelin [sphingomyelin d18:1] (outside): CHEBI:17636; formula C24H48N2O6PR, charge 0; SMILES *C(=O)N[C@@H](COP(=O)([O-])OCC[N+](C)(C)C)[C@H](O)/C=C/CCCCCCCCCCCCC
- ADP [ADP(3−)]: CHEBI:456216; formula C10H12N5O10P2, charge -3; SMILES Nc1ncnc2c1ncn2[C@@H]1O[C@H](COP(=O)([O-])OP(=O)([O-])[O-])[C@@H](O)[C@H]1O
- phosphate [hydrogenphosphate]: CHEBI:43474; formula HO4P, charge -2; SMILES O=P([O-])([O-])O
- H(+) [hydron]: CHEBI:15378; formula H, charge 1; SMILES [H+]
Reaction SMILES (left to right): *C(=O)N[C@@H](COP(=O)([O-])OCC[N+](C)(C)C)[C@H](O)/C=C/CCCCCCCCCCCCC.NC1=NC=NC2=C1N=CN2[C@@H]1O[C@H](COP(=O)([O-])OP(=O)([O-])OP(=O)([O-])[O-])[C@@H](O)[C@H]1O.[H]O[H]>>*C(=O)N[C@@H](COP(=O)([O-])OCC[N+](C)(C)C)[C@H](O)/C=C/CCCCCCCCCCCCC.NC1=NC=NC2=C1N=CN2[C@@H]1O[C@H](COP(=O)([O-])OP(=O)([O-])[O-])[C@@H](O)[C@H]1O.O=P([O-])([O-])O.[H+]
Status: approved, transport across a membrane, chemically balanced.

Enzymes curated in Swiss-Prot (13 proteins, 4 organisms):
- Homo sapiens (Human): ABCA1, Phospholipid-transporting ATPase ABCA1 (O95477; physiological direction left-to-right; experimental; PMID:24097981); ABCB1, ATP-dependent translocase ABCB1 (P08183; experimental; PMID:8898203); ABCB4, Phosphatidylcholine translocator ABCB4 (P21439; physiological direction left-to-right; experimental; PMID:8898203); ABCG1, ATP-binding cassette sub-family G member 1 (P45844; physiological direction left-to-right; experimental; PMID:16702602)
- Mus musculus (Mouse): Abcb1b, ATP-dependent translocase ABCB1 (P06795; by similarity); Abcb4, Phosphatidylcholine translocator ABCB4 (P21440; physiological direction left-to-right; by similarity); Abcb1a, ATP-dependent translocase ABCB1 (P21447; experimental; PMID:8898203); Abca1, Phospholipid-transporting ATPase ABCA1 (P41233; physiological direction left-to-right; by similarity); Abcg1, ATP-binding cassette sub-family G member 1 (Q64343; by similarity)
- Cricetulus griseus (Chinese hamster) (Cricetulus barabensis griseus): ABCB1, ATP-dependent translocase ABCB1 (P21448; by similarity); ABCB4, Phosphatidylcholine translocator ABCB4 (P23174; physiological direction left-to-right; by similarity)
- Rattus norvegicus (Rat): Abcb1, ATP-dependent translocase ABCB1 (P43245; by similarity); Abcb4, Phosphatidylcholine translocator ABCB4 (Q08201; physiological direction left-to-right; by similarity)

Literature: PMID:24097981, PMID:8898203

These participants make up RHEA:38903: a sphingomyelin(in) + ATP + H2O = a sphingomyelin(out) + ADP + phosphate + H(+)
Cross-references: Reactome R-HSA-382553.2
Specific form of: an N-(acyl)-sphingosylphosphocholine(in) + ATP + H2O = an N-(acyl)-sphingosylphosphocholine(out) + ADP + phosphate + H(+) (RHEA:46468)
